MNXR185434: 11-hydroxysugiol 20-monooxygenase

Reaction: Reduced flavin + O2 + 11-hydroxyferruginol = Flavin + 11,20-dihydroxyferruginol + H2O
Not balanced or not checked.
EC numbers: 1.14.14.67 (11-hydroxysugiol 20-monooxygenase)

The same reaction in each source database:
- ModelSEED rxn43920: O2 + Reduced flavin + 11-hydroxyferruginol = H2O + H+ + Flavin + 11,20-dihydroxyferruginol
